# sugar transport protein (sugar transport protein 1, STP1, UniProt P23586)

Organism: Arabidopsis thaliana

## Transport
D-Mannose: Extracellular Space => Cytosol; Hydrogen Ion: Extracellular Space <= Cytosol (Active); transporter in Cell Membrane

## Function
Sugar transport protein is a sugar/hydrogen symporter located in the cell membrane that mediates the active uptake of hexoses such as glucose, 3-O-methylglucose, fructose, xylose, mannose, galactose, fucose, 2-deoxyglucose and arabinose into the cell. It is encoded by 14 genes in Arabidopsis thaliana.